Comprehensive analyses of genomes, transcriptomes and metabolites of neem tree.
Comprehensive analyses of genomes, transcriptomes and metabolites of neem tree. Nagesh A. Kuravadi, et al. PeerJ. 2015;3:e1066. PMC4540028, F3

Azadirachtin is the most prominent biopesticide belonging to organic molecule class called tetranortriterpenoids. Triterpenoids derived basically from squalene which in turn is derived from geranylpyrophosphate (GPP). GPP can be derived from mevalonate (MVA) or 2-C-methyl-D875 erythritol 4-phosphate (MEP) pathway. Enzymes of MVA pathway are as follows: AACT, acetyl-CoA acetyltransferase; HMGS, 3-hydroxy-3-methylglutaryl CoA synthase; HMGR, 3-hydroxy-3-methylglutaryl-coenzyme A reductase; MVK, mevalonate kinase; PMK, phosphomevalonate kinase; PMD, diphosphomevalonate decarboxylase. Enzymes of MEP pathway are DXS, 1-deoxy-D-xylulose-5-phosphate synthase; DXR, 1-deoxy-D xylulose-5-phosphate reducto-isomerase; MCT, 2-C-methyl-D-erythritol 4-phosphate cytidylyltransferase; CMK, 4-diphosphocytidyl-2-C-methyl-D-erythritol kinase; MDS, 2-C methyl-D-erythritol 2,4-cyclodiphosphate synthase; HDS, 4-hydroxy-3-methylbut-2-enyl diphosphate synthase; HDR, 4-hydroxy-3-methylbut-2-enyl diphosphate reductase. Isopentenyl pyrophosphate isomerase (IPPI) catalyzes the isomerisation of isopentenyl pyrophosphate (IPP) to dimethylallyl pyrophosphate (DMAPP), whereas conversion of IPP to geranyl pyrophosphate (GPP) is catalyzed by geranyl pyrophosphate synthase (GPS). GPP is further converted to farnesyl-diphosphate (FPP) and squalene by farnesyl-diphosphatesynthase (FPS) and squalene synthase (SS) respectively. Solid arrows indicate known steps, whereas broken arrows represents unknown intermediates and enzymes. Numbers beside coloured blocks indicate tissue types (1, developing endosperm; 2, mature leaf; 3, mature fruit; 4, seedling root; 5, fruit coat and pulp; 6, seedling shoot; 7, open flower and flower bud) and heatmap is represented as expression RPKM value.

Text mining of the figure suggests these Homo sapiens genes: DDT, MVK, ADA, KLHL27
